RHEA:17321: tryptophan 2-C-methyltransferase

Enzyme classification: EC 2.1.1.106, tryptophan 2-C-methyltransferase
Equation: L-tryptophan + S-adenosyl-L-methionine = 2-methyl-L-tryptophan + S-adenosyl-L-homocysteine + H(+)
Participants:
- L-tryptophan [L-tryptophan zwitterion]: CHEBI:57912; formula C11H12N2O2, charge 0; SMILES [NH3+][C@@H](Cc1c[nH]c2ccccc12)C(=O)[O-]
- S-adenosyl-L-methionine [S-adenosyl-L-methionine zwitterion]: CHEBI:59789; formula C15H23N6O5S, charge 1; SMILES C[S+](CC[C@H]([NH3+])C(=O)[O-])C[C@H]1O[C@@H](n2cnc3c(N)ncnc32)[C@H](O)[C@@H]1O
- 2-methyl-L-tryptophan [2-methyl-L-tryptophan zwitterion]: CHEBI:85908; formula C12H14N2O2, charge 0; SMILES Cc1[nH]c2ccccc2c1C[C@H]([NH3+])C(=O)[O-]
- S-adenosyl-L-homocysteine [S-adenosyl-L-homocysteine zwitterion]: CHEBI:57856; formula C14H20N6O5S, charge 0; SMILES Nc1ncnc2c1ncn2[C@@H]1O[C@H](CSCC[C@H]([NH3+])C(=O)[O-])[C@@H](O)[C@H]1O
- H(+) [hydron]: CHEBI:15378; formula H, charge 1; SMILES [H+]
Reaction SMILES (left to right): [NH3+][C@@H](CC1=CNC2=C1C=CC=C2)C(=O)[O-].C[S+](CC[C@H]([NH3+])C(=O)[O-])C[C@H]1O[C@@H](N2C=NC3=C2N=CN=C3N)[C@H](O)[C@@H]1O>>CC1=C(C[C@H]([NH3+])C(=O)[O-])C2=C(C=CC=C2)N1.NC1=NC=NC2=C1N=CN2[C@@H]1O[C@H](CSCC[C@H]([NH3+])C(=O)[O-])[C@@H](O)[C@H]1O.[H+]
Status: approved, chemically balanced.
Gene Ontology function: GO:0030772 tryptophan 2-C-methyltransferase activity
Cross-references: MetaCyc RXN-16751; KEGG R08547
Comment: Multi-step reaction: RHEA:81875 and RHEA:76295

Enzymes curated in Swiss-Prot (1 proteins, 1 organisms):
- Streptomyces laurentii: tsrM, Tryptophan 2-C-methyltransferase (C0JRZ9; experimental; PMID:23064318)

Literature: PMID:33462497, PMID:28747433, PMID:2321967, PMID:23064318, PMID:26841310
